Text mining of the figure suggests these Homo sapiens genes: CDC42

Caption: A putative pheromone binds to its receptor (STE3) that is coupled to a heterotrimeric G-protein designated GPA1 (α-subunit), STE4 (β-subunit), and STE18 (γ-subunit). The putative pheromone binding to its receptor leads to G-protein activation and the dissociation of STE4 and STE18 from Gpa1. The released complex (STE4/STE18) activates STE20 that stimulates the MAPK module MKKK STE11, MKK STE7 and MAPK FUS3. The activated form of FUS3 may be translocated to the nucleus, where it activates STE12. STE12 induces putative transcriptional factors of the Pheromone Response Element that activates the SexM or SexP gene. Activation of STE 11 could also be achieved by an independent putative mechanism involving STE50 through the activation of STE20.
Paper: Mating Type Gene Homologues and Putative Sex Pheromone-Sensing Pathway in Arbuscular Mycorrhizal Fungi, a Presumably Asexual Plant Root Symbiont . Sébastien Halary, et al. PLoS One. 2013;8(11):e80729. PMC3834313, F2
Pathway figure: Mating Type Gene Homologues and Putative Sex Pheromone-Sensing Pathway in Arbuscular Mycorrhizal Fungi, a Presumably Asexual Plant Root Symbiont
